A biochemical reaction

## Equation
Sedoheptulose 1,7-bisphosphate <=> Glycerone phosphate + D-Erythrose 4-phosphate

## Compounds
- Glycerone phosphate (C00111, C3H7O6P)
- D-Erythrose 4-phosphate (C00279, C4H9O7P)
- Sedoheptulose 1,7-bisphosphate (C00447, C7H16O13P2)

## Substrate-product pairs
- Glycerone phosphate / Sedoheptulose 1,7-bisphosphate (RC00603)
- D-Erythrose 4-phosphate / Sedoheptulose 1,7-bisphosphate (RC00604)

## Pathways
- Carbon fixation by Calvin cycle (map00710)
- Metabolic pathways (map01100)
- Microbial metabolism in diverse environments (map01120)
- Carbon metabolism (map01200)

## Modules
- Reductive pentose phosphate cycle (Calvin cycle) (M00165)

The reaction described above: sedoheptulose 1,7-bisphosphate D-glyceraldehyde-3-phosphate-lyase
KEGG reaction R01829

## Enzymes
- fructose-bisphosphate aldolase (EC 4.1.2.13)

## Orthologs
- fructose-bisphosphate aldolase, class I (ALDO, K01623): human ALDOA, ALDOB, ALDOC; Arabidopsis PDE345, FBA1, FBA6, FBA8, FBA7, FBA5, FBA2, FBA4
- fructose-bisphosphate aldolase, class II (FBA, fbaA, K01624): budding yeast FBA1; E. coli fbaA
- fructose-bisphosphate aldolase, class I (fbaB, K11645): E. coli fbaB

## Cross-references
- RHEA: 30170
